# AT2G43900, 5-inositol-phosphate phosphatase (Arabidopsis thaliana)

Lipid-related gene in the LIPID MAPS Proteome Database (LMP011415). Gene ID 818994. UniProt O80560.

Synonyms: F6E13.3
Alternate names: 5-inositol-phosphate phosphatase
EC Number: 3.1.3.56
Biophysicochemical Properties: Kinetic parameters: KM=223 uM for Ins(1,4,5)P3 {ECO:0000269 PubMed:15574849};
Catalytic Activity: 1D-myo-inositol 1,3,4,5-tetrakisphosphate + H(2)O = 1D-myo-inositol 1,3,4-trisphosphate + phosphate.
Catalytic Activity: D-myo-inositol 1,4,5-trisphosphate + H(2)O = myo-inositol 1,4-bisphosphate + phosphate.
Cofactor: Name=Mg(2+); Xref=ChEBI:CHEBI:18420; Evidence={ECO:0000269 PubMed:15574849};
Function: Converts inositol 1,4,5-trisphosphate (Ins(1,4,5)P3) to inositol 1,4-bisphosphate. {ECO:0000269 PubMed:15574849}.
Induction: Not induced by stresses. {ECO:0000269 PubMed:15574849}.
Similarity: Belongs to the inositol 1,4,5-trisphosphate 5- phosphatase type I family. {ECO:0000305}.
Similarity: Contains 5 WD repeats. {ECO:0000305}.
Reactome pathways: Rho GTPase cycle; Signaling by Rho GTPases; Synthesis of IP2, IP, and Ins in the cytosol; Synthesis of IP3 and IP4 in the cytosol
GO function: inositol-1,3,4,5-tetrakisphosphate 5-phosphatase activity (IEA); inositol-1,4,5-trisphosphate 5-phosphatase activity (IEA); inositol-polyphosphate 5-phosphatase activity (IEA); metal ion binding (IEA)
GO process: phosphatidylinositol dephosphorylation (IEA)
Domains: Endonuclease/exonuclease/phosphatase; Inositol polyphosphate-related phosphatase; WD40-repeat-containing domain; WD40/YVTN repeat-like-containing domain; WD40_repeat